Target: SEMA5A
Organism: Homo sapiens
Identifier: Q13591
Protein name: Semaphorin-5A

Regulation collected from pathway and interaction resources:
1. MET (Hepatocyte growth factor receptor) acts on SEMA5A [HPMR; PMID 15218527]
2. SEMA4G (Semaphorin-4G) acts on SEMA5A [Cellinker; PMID 24043639]
3. AR (Androgen receptor) regulates transcription of SEMA5A [HTRIdb; PMID 20610535]
4. hsa-miR-330-5p targets the mRNA of SEMA5A [miRTarBase; PMID 33176280]

Intercellular roles and location: adhesion, cell adhesion, cell surface, cell surface ligand, extracellular, intracellular, ligand, plasma membrane, plasma membrane transmembrane, receptor, transmembrane, transmembrane predicted
SIGNOR pathways: Axon guidance